A compound

## Properties
Formula: C14H15N5O6S
Exact mass: 381.0743
Mol weight: 381.37

## Classification
Pesticides > Pesticides > Herbicides > Sulfonylurea herbicides

This compound is Metsulfuron-methyl.
KEGG compound C10946
Also called: Metsulfuron methyl

## Cross-references
CAS: 74223-64-6
PubChem: 13129
ChEBI: 39678
PDB-CCD: 1MM[PDBj]
J-GLOBAL: J327.334B
